# D-allose import ATP-binding protein AlsA (alsA, b4087, UniProt P32721)

Organism: Escherichia coli K-12 MG1655
EC: 7.5.2.8
Location: Cell inner membrane; Peripheral membrane protein
General function: Involved in nucleotide binding
Specific function: Part of the ABC transporter complex AlsBAC involved in D-allose import. Probably responsible for energy coupling to the transport system

## Reactions
ADP + Phosphate + 4 Hydrogen ion + Heme + Nickel(2+) + Iron chelate + Taurine + Molybdate + Magnesium + Fe3+ + Potassium + Polyamine + vitamin B12 + Sulfate + glycerol-3-phosphate + Phosphonate + D-Maltose <=> Adenosine triphosphate + 3 Hydrogen ion + Water (R00086; PMID 21988831)
D-allopyranose + Adenosine triphosphate + Water => D-allopyranose + Adenosine diphosphate + Hydrogen ion + Phosphate + ADP
Adenosine triphosphate + Water + monosaccharide(Out) => ADP + Inorganic phosphate + monosaccharide(In)

## Metabolites
Adenosine triphosphate; ADP; D-allopyranose; D-Allose; Hydrogen ion; Inorganic phosphate; Phosphate; Ribose; Water

## Gene Ontology
Function: adenyl nucleotide binding; adenyl ribonucleotide binding; ATP binding; ATPase activity; binding; catalytic activity; hydrolase activity; hydrolase activity, acting on acid anhydrides; hydrolase activity, acting on acid anhydrides, in phosphorus-containing anhydrides; nucleoside binding; nucleoside-triphosphatase activity; nucleotide binding; purine nucleoside binding; pyrophosphatase activity

## References
PMID 8265357, PMID 9278503, PMID 7610040, PMID 16738553, PMID 9401019